Target: KCNIP1
Organism: Homo sapiens
Identifier: Q9NZI2
Protein name: A-type potassium channel modulatory protein KCNIP1

Regulation collected from pathway and interaction resources:
Signalling regulators without a cited paper, each activates KCNIP1: PTK2B [Wang]
Binding partners, no direction known: KCND2 [HINT, HPRD, Lit-BM-17, SPIKE; PMID 14980207, 15358149, 34552243, 15184042, 10676964]; KCND3 [HINT, Lit-BM-17; PMID 17187064, 34997220]

Intercellular roles and location: extracellular, intracellular, ion channel, plasma membrane, transporter